Enzyme: KIT (KIT proto-oncogene, receptor tyrosine kinase)
Organism: Homo sapiens
Source: iPTMnet

Substrates (phosphorylation sites) (2):
- KIT (KIT proto-oncogene, receptor tyrosine kinase): Y568 (HPRD); Y570 (HPRD); Y703 (HPRD); Y936 (HPRD); Y547 (neXtProt); Y553 (neXtProt); Y568 (neXtProt); Y570 (neXtProt); Y703 (neXtProt); Y721 (neXtProt); Y730 (neXtProt); Y823 (neXtProt); Y936 (neXtProt); Y703 (RLIMS-P); Y721 (RLIMS-P); Y568 (SIGNOR); Y570 (SIGNOR); Y703 (SIGNOR); Y823 (SIGNOR); Y936 (SIGNOR); Y547 (UniProt); Y553 (UniProt); Y568 (UniProt); Y570 (UniProt); Y703 (UniProt); Y721 (UniProt); Y730 (UniProt); Y823 (UniProt); Y900 (UniProt); Y936 (UniProt); PMID 9799234, 10377264, 20147452, 10523831, 19049823, 19265199, 17904548, 19865100, 16740725, 12824176, 12878163
- STAT1 (signal transducer and activator of transcription 1): Y701 (HPRD); PMID 9355737
